Macrophages in organ fibrosis
Macrophages in organ fibrosis: from pathogenesis to therapeutic targets. Yuanyuan Jiang, et al. Cell Death Discov. 2024;10(NA). PMC11618518, F4

A Tissue-resident macrophages release inflammatory mediators, such as CCL2, to recruit circulating monocytes after cardiac injury. M2 macrophages derived from monocytes are crucial cells that induce cardiac fibrosis, mainly promoting the activation of myofibroblasts by secreting TGF-β1, IL-1β, TNF, and IL-10. B When liver cells are damaged, Kupffer cells present in the hepatic sinusoids release chemokines such as CCL2, recruiting Ly-6Chi monocytes. Freshly infiltrated monocytes differentiate into M1 macrophages, which induce HSC activation by secreting TGF-β. The degree of liver fibrosis is primarily proportional to the number of M2 macrophages, which promote the production of ECM by myofibroblasts, mainly through the IL-4Rα/IL-13Rα1 pathway. C Renal cell injury triggers massive release of local CCL2 to recruit CCR2+ monocytes. In the later stages of damage repair, monocytes or M1 macrophages polarize toward M2 macrophages and promote myofibroblast transformation by secreting a variety of cytokines that mediate EMT, MMT, and fibroblast activation. D Injury events lead to the aggregation of monocytes in lung tissue. Then, monocytes further polarize into M1 and M2 macrophages. M1 macrophage-induced inflammation that has not been properly resolved leads to abnormal proliferation and activation of fibroblasts. M2 macrophages promote the transformation and activation of myofibroblasts by secreting pro-fibrotic factors and mediating the activation of the TGF-β/Smad2/3 pathway, which leads to excessive ECM and pulmonary fibrosis

Possible Homo sapiens genes, matched automatically to the figure's text: TNF, IL1B, CCL2, CCR2, IL13RA1, VTN, SMAD2, SMAD3
